PHF1: pathway-derived functional interactions
Reactome functional interaction network. Organism: Homo sapiens.

- PHF1 is functionally linked, without direction, to [same complex, shared input] H3-3A, H3C1, H3C15, H4C1.
- PHF1 is functionally linked, without direction, to [same complex] EED, EZH2, RBBP4, RBBP7, SUZ12.